TGM3 (transglutaminase 3 (E polypeptide, protein-glutamine-gamma-glutamyltransferase))
Signalling relations curated in SPIKE. Organism: Homo sapiens.

- Interacts with: ATG12 (Y2H) [PMID 17145710]